# PGRP-LC
Organism: Drosophila melanogaster
Protein name: Peptidoglycan-recognition protein LC

Ligands in cell-cell communication lists:
Acer (Angiotensin-converting enzyme-related protein): listed by FlyPhoneDB2; other; low rank; prediction
Ag5r: listed by FlyPhoneDB2; other; moderate rank; prediction
BomS1 (Bomanin Short 1): listed by FlyPhoneDB2; other; low rank; prediction
BomS2 (Bomanin Short 2): listed by FlyPhoneDB2; other; low rank; prediction
BomS3 (Bomanin Short 3): listed by FlyPhoneDB2; other; low rank; prediction
BomS5 (Bomanin Short 5): listed by FlyPhoneDB2; other; low rank; prediction
BomS6 (Bomanin Short 6): listed by FlyPhoneDB2; other; low rank; prediction
BomT2 (Bomanin Tailed 2): listed by FlyPhoneDB2; other; low rank; prediction
BthD (Selenoprotein BthD): listed by FlyPhoneDB2; other; low rank; prediction
CG16995: listed by FlyPhoneDB2; other; moderate rank; prediction
CG17633 (Zinc carboxypeptidase A 1): listed by FlyPhoneDB2; other; low rank; prediction
GIIIspla2: listed by FlyPhoneDB2; other; low rank; prediction
GILT3 (GILT-like protein 3): listed by FlyPhoneDB2; other; low rank; prediction
Ilp3 (Insulin-like peptide 3): listed by FlyPhoneDB2; other; low rank; prediction
Ilp4 (Insulin-like peptide 4): listed by FlyPhoneDB2; other; low rank; prediction
PGRP-SD (Peptidoglycan-recognition protein SD): listed by FlyPhoneDB2; IMD signaling pathway; high rank; annotation
TotC (Protein Turandot C): listed by FlyPhoneDB2; other; low rank; prediction
alphaTry (Trypsin alpha): listed by FlyPhoneDB2; other; moderate rank; prediction
deltaTry (Trypsin delta): listed by FlyPhoneDB2; other; moderate rank; prediction
hh (Protein hedgehog): listed by FlyPhoneDB2; other; low rank; prediction
myo: listed by FlyPhoneDB2; other; low rank; prediction
thetaTry (Trypsin theta): listed by FlyPhoneDB2; other; moderate rank; prediction